Reaction: 3-methylsulfanyl-L-aspartate(89)-[ribosomal protein uS12]-hydrogen (MNXM1090130) + (sulfur carrier)-H (MNXM1090953) + S-adenosyl-L-homocysteine (MNXM1102167) + 5'-deoxyadenosine (MNXM1103313) + A (MNXM35) + L-methionine (MNXM738804) = L-aspartate(89)-[ribosomal protein uS12]-hydrogen (MNXM1090131) + (sulfur carrier)-SH (MNXM1090952) + AH2 (MNXM1105763) + 2 S-adenosyl-L-methionine (MNXM1363767)
Not balanced or not checked.
Compounds:
- 3-methylsulfanyl-L-aspartate(89)-[ribosomal protein uS12]-hydrogen (MNXM1090130; rheaG:10460)
- (sulfur carrier)-H (MNXM1090953; rheaG:14739)
- S-adenosyl-L-homocysteine (MNXM1102167; chebi:57856), C14H20N6O5S, charge 0, SMILES NC1=NC=NC2=C1N=CN2[C@@H]1O[C@H](CSCC[C@H]([NH3+])C(=O)[O-])[C@@H](O)[C@H]1O
- 5'-deoxyadenosine (MNXM1103313; chebi:17319), C10H13N5O3, charge 0, SMILES C[C@H]1O[C@@H](N2C=NC3=C2N=CN=C3N)[C@H](O)[C@@H]1O
- A (MNXM35; chebi:13193), H4*, charge 0, SMILES [H][*]([H])([H])[H]
- L-methionine (MNXM738804; chebi:57844), C5H11NO2S, charge 0, SMILES CSCC[C@H]([NH3+])C(=O)[O-]
- L-aspartate(89)-[ribosomal protein uS12]-hydrogen (MNXM1090131; rheaG:10461)
- (sulfur carrier)-SH (MNXM1090952; rheaG:14737)
- AH2 (MNXM1105763; chebi:17499), H4*, charge 0, SMILES [H][*]([H])([H])[H]
- S-adenosyl-L-methionine (MNXM1363767; chebi:59789), C15H23N6O5S, charge 1, SMILES C[S+](CC[C@H]([NH3+])C(=O)[O-])C[C@H]1O[C@@H](N2C=NC3=C2N=CN=C3N)[C@H](O)[C@@H]1O

The same reaction in each source database:
- Rhea: L-aspartate(89)-[ribosomal protein uS12]-hydrogen + (sulfur carrier)-SH + AH2 + 2 S-adenosyl-L-methionine = 3-methylsulfanyl-L-aspartate(89)-[ribosomal protein uS12]-hydrogen + (sulfur carrier)-H + 5'-deoxyadenosine + L-methionine + A + S-adenosyl-L-homocysteine + 2 H(+)

Names: [ribosomal protein uS12] (aspartate(89)-C(3))-methylthiotransferase
EC numbers: 2.8.4.4 ([ribosomal protein uS12] (aspartate(89)-C(3))-methylthiotransferase)
Source identifiers: Rhea 37087
MetaNetX MNXR167263
